An enzyme

Reaction
- 9alpha-copalyl diphosphate = stemar-13-ene + diphosphate

Reactions in KEGG
- 9alpha-Copalyl diphosphate <=> Stemar-13-ene + Diphosphate (R09115)

Substrates
- 9alpha-copalyl diphosphate

Products
- stemar-13-ene; diphosphate

Pathways
- Diterpenoid biosynthesis (map00904)
- Biosynthesis of secondary metabolites (map01110)

The enzyme described above: stemar-13-ene synthase
EC 4.2.3.33
Class: Lyases > Carbon-oxygen lyases > Acting on phosphates
Systematic name: 9alpha-copalyl-diphosphate diphosphate-lyase (stemar-13-ene-forming)
Also called: OsDTC2; OsK8; OsKL8; OsKS8; stemarene synthase; syn-stemar-13-ene synthase

Comment
- This diterpene cyclase produces stemar-13-ene, a putative precursor of the rice phytoalexin oryzalexin S. Phytoalexins are diterpenoid secondary metabolites that are involved in the defense mechanism of the plant, and are produced in response to pathogen attack through the perception of elicitor signal molecules such as chitin oligosaccharide, or after exposure to UV irradiation.

Orthologs
- stemar-13-ene synthase (KSL8, DTC2, K14044)

History
- EC 4.2.3.33 created 2008

References
- Mohan RS et al. Biosynthesis of cyclic diterpene hydrocarbons in rice cell suspensions: conversion of 9,10-syn-labda-8(17),13-dienyl diphosphate to 9beta-pimara-7,15-diene and stemar-13-ene. Arch Biochem Biophys 330:33-47 (1996) PMID:8651702
- Nemoto T et al. Stemar-13-ene synthase, a diterpene cyclase involved in the biosynthesis of the phytoalexin oryzalexin S in rice. FEBS Lett 571:182-6 (2004) PMID:15280039
